# PLCG1 (phospholipase C gamma 1)

Organism: Homo sapiens
Source: PhosphoSitePlus regulatory sites

Modified sites with a known effect (6):
- K54 sumoylation: ERKTFQVkLETRQIT | function: activity, induced; molecular association, regulation; phosphorylation | protein binding: SLP76 (induced); GADS (induced) | note: T-cell activation, microcluster formation and Ca2+ flux, slightly promotes phosphorylation of Y783 | PMID 30873169
- Y771 phosphorylation: IGTAEPDyGALYEGR | function: activity, inhibited | process: signaling pathway regulation | PMID 12652307
- Y783 phosphorylation: EGRNPGFyVEANPMP | function: activity, induced; molecular association, regulation; intracellular localization; protein conformation; phosphorylation; enzymatic activity, induced | process: carcinogenesis, inhibited; cell motility, induced; cell motility, altered; transcription, induced; cytoskeletal reorganization; signaling pathway regulation | protein binding: SLP76 (induced); GRB2 (induced); GADS (induced); VEGFR2 (induced) | PMID 12029091; 16038803; 16525023; 17372230; 21760611; 22847294; 30131370; 30873169; 31196981; 33931484; 35124007; 35367415
- Y1003 phosphorylation: KGKKFLQyNRLQLSR | domain PI-PLC-Y | function: activity, inhibited | process: signaling pathway regulation | PMID 12652307
- S1248 phosphorylation: HGRAREGsFESRYQQ | function: enzymatic activity, inhibited | PMID 21840932
- Y1253 phosphorylation: EGSFESRyQQPFEDF | function: intracellular localization | note: nuclear localization | PMID 22847294

Protein type: Carbohydrate Metabolism - inositol phosphate; EC 3.1.4.11; Motility/polarity/chemotaxis; Phospholipase
UniProt: P19174
